hsa-miR-382-5p
Type: microRNA
Organism: Homo sapiens
Identifier: URS000035E174_9606

Targets:
- hsa-miR-382-5p (microRNA) represses the expression of ROR1 by post transcriptional regulation. PMID 26575700